Organism: Jannaschia sp. (strain CCS1)

Sub-pathway: N-acetyl-alpha-D-glucosamine 1-phosphate from alpha-D-glucosamine 6-phosphate (route II)
Step 2 of 2: Bifunctional protein GlmU, gene glmU (Jann_3185), UniProt Q28MG0, EC 2.7.7.23, 2.3.1.157
  alpha-D-glucosamine 1-phosphate + acetyl-CoA = N-acetyl-alpha-D-glucosamine 1-phosphate + CoA + H(+) [RHEA:13725]
  N-acetyl-alpha-D-glucosamine 1-phosphate + UTP + H(+) = UDP-N-acetyl-alpha-D-glucosamine + diphosphate [RHEA:13509]
  Cofactors: Mg(2+)
  Location: Cytoplasm
  Evidence for the pathway: by sequence model

Sub-pathway: UDP-N-acetyl-alpha-D-glucosamine from N-acetyl-alpha-D-glucosamine 1-phosphate
Step 1 of 1: Bifunctional protein GlmU, gene glmU (Jann_3185), UniProt Q28MG0, EC 2.7.7.23, 2.3.1.157
  alpha-D-glucosamine 1-phosphate + acetyl-CoA = N-acetyl-alpha-D-glucosamine 1-phosphate + CoA + H(+) [RHEA:13725]
  N-acetyl-alpha-D-glucosamine 1-phosphate + UTP + H(+) = UDP-N-acetyl-alpha-D-glucosamine + diphosphate [RHEA:13509]
  Cofactors: Mg(2+)
  Location: Cytoplasm
  Function: Catalyzes the last two sequential reactions in the de novo biosynthetic pathway for UDP-N-acetylglucosamine (UDP-GlcNAc). The C-terminal domain catalyzes the transfer of acetyl group from acetyl coenzyme A to glucosamine-1-phosphate (GlcN-1-P) to produce N-acetylglucosamine-1-phosphate (GlcNAc-1-P), which is converted into UDP-GlcNAc by the transfer of uridine 5-monophosphate (from uridine 5-triphosphate), a reaction catalyzed by the N-terminal domain.
  Evidence for the pathway: by sequence model

Pathway: UDP-N-acetyl-alpha-D-glucosamine biosynthesis (nucleotide-sugar biosynthesis) in Jannaschia sp. (strain CCS1).
